A mathematical model


Rules and equations
- nd = normal(0, 0.3)
- noise = dc_noise + nd
- (variable not named in the file) = (i_dc(t) + amp * Iext(t) + dc_noise + nd - gna * minf(V) * (V - Vna) - gk * y * (V - VK) - gl * (V - Vl) - itf(V, mtinf(V), h) - gadap * z * (V - VK)) / c
- (variable not named in the file) = phi_y * (yinf(V) - y) / tauy(V)
- (variable not named in the file) = qht * (htinf(V) - h) / tauht(V)
- (variable not named in the file) = alpha_z * (zinf(V) - z)
- (variable not named in the file) = idc
- stim = i_dc(t) + amp * Iext(t)
- (variable not named in the file) = 0.5 * (1 + tanh((V - beta_m) / gamma_m))
- (variable not named in the file) = 0.5 * (1 + tanh((V - beta_y) / gamma_y))
- (variable not named in the file) = 1 / cosh((V - beta_y) / (2 * gamma_y))
- (variable not named in the file) = gtbar * mt^2 * ht * v
- (variable not named in the file) = 1 / (1 + exp((-(v + 60)) / 6.2))
- (variable not named in the file) = 1 / (1 + exp((v + 84) / 4))
- (variable not named in the file) = 28 + apt * exp((v + 25) / (-10.5))
- (variable not named in the file) = 1 / (1 + exp((beta_z - v) / gamma_z))

Functions
- max(x, y) = {x if x > y; otherwise y}
- min(x, y) = {x if x < y; otherwise y}
- heav(x) = {0 if x < 0; 1 if x > 0}

Parameters
dc_noise = 6.9511; c = 2; idc = 32; amp = 150; V = -50; y = 0; h = 0; z = 0; beta_m = -1.2; gamma_m = 18; gna = 20; vna = 50
beta_y = 0; gamma_y = 10; gk = 20; vk = -100; phi_y = 0.15; gl = 2; vl = -70; gtbar = 20; qht = 2.5; apt = 1; beta_z = 0; gamma_z = 5
alpha_z = 0.005; gadap = 40

This is prescott_rubin_adap_noisestim.ode (SBML model, repository matthiaskoenig/sbmlutils).



XPP model
This model was converted from XPP ode format to SBML using sbmlutils-0.1.5a6.
# Modified Morris-Lecar model from Prescott (2008, 2008) + T-current from Rubin (2004) # modified from ml_salka.ode
#stim used in experiments, mean=0, std=0.1 table Iext stim.tab #Iext(t)=0
nd=normal(0,0.3) par dc_noise=6.9511 aux noise=dc_noise+nd
dV/dt = (i_dc(t)+amp*Iext(t)+dc_noise+nd-gna*minf(V)*(V-Vna)-gk*y*(V-VK)-gl*(V-Vl)-itf(V,mtinf(V),h)-gadap*z*(V-VK))/c dy/dt = phi_y*(yinf(V)-y)/tauy(V) dh/dt = qht*(htinf(V)-h)/tauht(V) dz/dt = alpha_z*(zinf(V)-z) par c=2
i_dc(t)=idc # idc is -20.89 voor -80, -2 voor -70, 16.27 voor -60, 31.43 voor -50 par idc=32 par amp=150 aux stim=i_dc(t)+amp*Iext(t)
init V=-50, y=0, h=0, z=0
# FAST INWARD CURRENT (INa or activation variable) # This is assumed to activate instantaneously with changes in voltage # voltage-dependent activation curve is described by m minf(V)=.5*(1+tanh((V-beta_m)/gamma_m)) # maximal conductance and reversal potential par beta_m=-1.2,gamma_m=18 par gna=20,vna=50
# DELAYED RECTIFIER CURRENT (IKdr or recovery variable) # this current activates more slowly than INa # In this code, activation of IKdr is controlled by y yinf(V)=.5*(1+tanh((V-beta_y)/gamma_y)) tauy(V)=1/cosh((V-beta_y)/(2*gamma_y)) # in the 2D model, varying beta_w shifts the w activation curve (w=y here) and can convert the neuron between class 1, 2, and 3 par beta_y=0, gamma_y=10 # maximal conductance and reversal potential par gk=20, vk=-100, phi_y=0.15
# LEAK CURRENT (Il) # just a passive leak conductance par gl=2, vl=-70
# T CURRENT (IT) itf(v,mt,ht)=gtbar*mt^2*ht*v # fast (instantaneous) activation mtinf(v) = 1/(1+exp(-(v+60)/6.2)) # slow inactivation htinf(v) = 1/(1+exp((v+84)/4)) tauht(v)=(28+apt*exp((v+25)/(-10.5))) par gtbar=20,qht=2.5,apt=1
# Adaptation current zinf(v)=1/(1+exp((beta_z-v)/gamma_z)) # deze parameters zijn om hem op Destexhe 1993 K2 stroom te laten lijken # par beta_z=-43, gamma_z=17, alpha_z=0.08, gadap=2 # Deze zijn voor de 'AHP-stroom' par beta_z=0, gamma_z=5, alpha_z=0.005, gadap=40 # en deze voor de 'M-stroom' #par beta_z=-35, gamma_z=5, alpha_z=0.005, gadap=2 # NB alpha_z lijk op 1/tau
# following parameters control duration of simulation and axes of default plot @ total=303000,xlo=0,xhi=6000,ylo=-100,yhi=50 #@ total=12000,xlo=0,xhi=6000,ylo=-100,yhi=50 @ meth=euler, dt=0.1, bounds=1000 @ MAXSTOR=3030010 @ OUTPUT=prescott_rubin_adap.dat
done
This file has been produced by sbmlutils.
Copyright © 2017 Matthias Koenig
Redistribution and use of any part of this model, with or without modification, are permitted provided that the following conditions are met:
Redistributions of this SBML file must retain the above copyright notice, this list of conditions and the following disclaimer.
Redistributions in a different form must reproduce the above copyright notice, this list of conditions and the following disclaimer in the documentation and/or other materials provided with the distribution.